# SczA regulon

Organism: Streptococcus pyogenes M1 GAS
Source: RegPrecise 3
Regulator type: Transcription factor
Regulation mode: repressor
Size: 2 genes in 2 operons
Method: comparative genomics reconstruction; positions are relative to the first gene's start codon

Regulated operons:
- czcD. Site: TGTTCACTATTGAACA at -115 (score 5.7). Genes: czcD (SPy0845): Cobalt-zinc-cadmium resistance protein CzcD.
- sczA. Site: TGTTCAATAGTGAACA at -36 (score 5.7). Genes: sczA (SPy0846): Zinc stress response transcriptional regulator SczA, TetR family.

Biological process: Zinc resistance
Effector: Zinc ion, (Zn2+)
Regulator family: TetR
Regulator locus tag: SPy0846
Regulog: SczA - Streptococcaceae
